Organism: Staphylococcus carnosus subsp. carnosus TM300
Source: RegPrecise 3
Regulator type: RNA regulatory element
Size: 2 genes in 1 operons
Method: comparative genomics reconstruction; positions are relative to the first gene's start codon

Regulated operons:
Operon leuS-leuS
  Element: AATAGATGTATATGG... at -242 (score 83.3)
  leuS (Sca_1365): Leucyl-tRNA synthetase (EC 6.1.1.4)
  leuS (Sca_1364): Leucyl-tRNA synthetase (EC 6.1.1.4)

Regulon: T-box(Leu) regulon
Biological process: Amino acid metabolism
Effector: Leu-tRNA
Regulator family: RF00230
Regulog: T-box(Leu) - Staphylococcaceae
